Protein: CTBP2 (C-terminal binding protein 2)
Species: Homo sapiens
Database: PhosphoSitePlus regulatory sites
Protein type: Nuclear receptor co-regulator; Transcription, coactivator/corepressor
UniProt: P56545

Modified sites with a known effect (1):
- K10 acetylation: LVDKHKVkRQRLDRI | function: intracellular localization | process: transcription, induced | note: reduction of acetylation represses transcription | PMID 16356938
